Relations of Homo sapiens methylammonium in HumanCyc, through Pathway Commons
These relations were computed from reaction records, so a cited paper may support only one of the underlying steps.

methylammonium is produced from N(6)-methyl-AMP(2-) [PMID 21755941, 32144205].